CPD0-1176 (cpd26008) in ModelSEED biochemistry

formula C36H57N7O18R, charge -1; SMILES *C([NH3+])CCC[C@H](NC(=O)CC[C@@H](NC(=O)[C@H](C)NC(=O)[C@@H](C)O[C@H]1[C@H](O[C@@H]2O[C@H](CO)[C@@H](O)[C@H](O)[C@H]2NC(C)=O)C2COC(O2)[C@@H]1NC(C)=O)C(=O)[O-])C(=O)N[C@H](C)C(=O)[O-]

Synonyms: a GlcNAc-1,6-anhydro-MurNAc-tetrapeptide

MetaCyc CPD0-1176

Formed in:
- CPD0-1174 <=> CPD0-1175 + CPD0-1176 (rxn26132, EC 3.2.1.-)
- H2O + GlcNAc-1-6-anhydro-MurNAc-pentapeptide <=> D-Alanine + CPD0-1176 (rxn47485)